Curated chemical-gene interactions, Comparative Toxicogenomics Database
Organism: Homo sapiens

Interactions in context:
- CYP2C19 protein results in increased metabolism of the compound (PMID 12464242)
- the compound binds to and results in increased activity of NR1I2 protein (PMID 15039302)

Compound: Mephobarbital (MeSH D008618)
